Subunit: DDX3X
Organism: Homo sapiens

Complexes listed under this subunit:
1. HT_SC_Cluster195: STXBP3, DDX3X, DDX3Y, DEPDC5, STXBP1, STXBP2, DDX4 [Compleat]
2. DDX3X x3 [PDB; PDB:8ssw, PDB:5e7i, PDB:2jgn, PDB:7liu, PDB:7ymf, PDB:4px9, PDB:6o5f]
3. Large Drosha complex: DDX3X, HNRNPDL, DHX15, DDX5, HNRNPH1, FUS, HNRNPM, HNRNPU, EWSR1, ILF2, ILF3, TARDBP, DGCR8, DDX1, TAF15, DDX17, SRPK1, HNRNPUL1, DROSHA, RALY [CORUM, Compleat; PMID 15531877]